Cfh PMID:24929970
GO-CAM causal activity model. Organism: Mus musculus.

Activities:
1. activity of Cfh [PMID 24929970]
   is causally upstream of or within gene expression [PMID 24929970] (M/L opsins)
2. activity of Cfh [PMID 24929970]
   is causally upstream of or within cone retinal bipolar cell differentiation [PMID 24929970]

Gene products: Cfh